Biosynthesis of epicidin in Staphylococcus epidermidis

Organism: Staphylococcus epidermidis (NCBI taxon 1282)
Biosynthetic class: ribosomal, RiPP (RiPP type Lanthipeptide)
Locus: Y14023.1
Annotation: completeness unknown, quality questionable.

Compounds
- epicidin: bioactivity: antibacterial

Genes, in cluster order
- tnp1 (CAA74345.1): transposase
- eciO (CAA74346.1): oxidoreductase. predicted role: biosynthetic, additional; domain order PKS_KR
- eciI (CAA74347.1): EciI protein
- eciA (CAA74348.1): epicidin 280. predicted role: biosynthetic, additional; domains Antimicr18
- eciP (CAA74349.1): protease. predicted role: biosynthetic, additional; domains Peptidase_S8
- eciB (CAA74350.1): EciB protein. predicted role: biosynthetic; domains Lant_dehydr_N, Lanthipeptide_LanB_RRE, Lant_dehydr_C
- eciC (CAA74351.1): EciC protein. predicted role: biosynthetic; domains LANC_like

References: PMID 9726851